alachlor
Rodentia, Comparative Toxicogenomics Database, MeSH C000188

Interactions in context:
- alachlor binds to and results in increased activity of NR1I2 protein (PMID 16054614)
